tetracenomycin A2 epoxyquinone (cpd31916) in ModelSEED biochemistry

formula C23H16O10, charge 0, mass 452.373; SMILES COC(=O)c1c(OC)cc2cc3c(c(O)c2c1C)C(=O)C12OC1(C(=O)C(OC)=CC2=O)C3=O; InChIKey ZLROJYTUZWZWDD-UHFFFAOYSA-N

MetaCyc CPD-19399

Formed in:
- O2 + H+ + 4-hydroxytetracenomycin A2 => H2O + tetracenomycin A2 epoxyquinone (rxn43623)
Consumed in:
- H2O + tetracenomycin A2 epoxyquinone <=> 4-dehydro-tetracenomycin C (rxn45873)